Pathway: UDP-N-acetyl-alpha-D-glucosamine biosynthesis
Organism: Clostridium acetobutylicum (strain ATCC 824 / DSM 792 / JCM 1419 / IAM 19013 / LMG 5710 / NBRC 13948 / NRRL B-527 / VKM B-1787 / 2291 / W)

Class: Nucleotide-sugar biosynthesis

Sub-pathway: N-acetyl-alpha-D-glucosamine 1-phosphate from alpha-D-glucosamine 6-phosphate (route II)
Step 2 of 2: Bifunctional protein GlmU, gene glmU (CA_C3222), UniProt Q97E92, EC 2.7.7.23, 2.3.1.157
  alpha-D-glucosamine 1-phosphate + acetyl-CoA = N-acetyl-alpha-D-glucosamine 1-phosphate + CoA + H(+) [RHEA:13725]
  N-acetyl-alpha-D-glucosamine 1-phosphate + UTP + H(+) = UDP-N-acetyl-alpha-D-glucosamine + diphosphate [RHEA:13509]
  Cofactors: Mg(2+)
  Location: Cytoplasm
  Evidence for the pathway: by sequence model

Sub-pathway: UDP-N-acetyl-alpha-D-glucosamine from N-acetyl-alpha-D-glucosamine 1-phosphate
Step 1 of 1: Bifunctional protein GlmU, gene glmU (CA_C3222), UniProt Q97E92, EC 2.7.7.23, 2.3.1.157
  alpha-D-glucosamine 1-phosphate + acetyl-CoA = N-acetyl-alpha-D-glucosamine 1-phosphate + CoA + H(+) [RHEA:13725]
  N-acetyl-alpha-D-glucosamine 1-phosphate + UTP + H(+) = UDP-N-acetyl-alpha-D-glucosamine + diphosphate [RHEA:13509]
  Cofactors: Mg(2+)
  Location: Cytoplasm
  Function: Catalyzes the last two sequential reactions in the de novo biosynthetic pathway for UDP-N-acetylglucosamine (UDP-GlcNAc). The C-terminal domain catalyzes the transfer of acetyl group from acetyl coenzyme A to glucosamine-1-phosphate (GlcN-1-P) to produce N-acetylglucosamine-1-phosphate (GlcNAc-1-P), which is converted into UDP-GlcNAc by the transfer of uridine 5-monophosphate (from uridine 5-triphosphate), a reaction catalyzed by the N-terminal domain.
  Evidence for the pathway: by sequence model
